MNXR195845: reaction in the MetaNetX namespace

Reaction: 2-Hydroxy-4-(2-oxo-1,3-dihydro-2H-inden-1-ylidene)but-2-enoic acid = 1,2-dihydroxyfluorene + O2
Mass and charge balanced.
Compounds:
- 2-Hydroxy-4-(2-oxo-1,3-dihydro-2H-inden-1-ylidene)but-2-enoic acid (MNXM1371588; keggC:C07725), C13H10O4, charge 0, SMILES O=C(O)/C(O)=C/C=C1\CC2=CC=CC=C2C1=O
- 1,2-dihydroxyfluorene (MNXM6579; chebi:28565), C13H10O2, charge 0, SMILES OC1=C(O)C2=C(C=C1)C1=CC=CC=C1C2
- O2 (MNXM735438; chebi:15379), O2, charge 0, SMILES O=O
EC numbers: 1.13.11.-

The same reaction in each source database:
- KEGG R05412: 1,2-Dihydroxyfluorene + Oxygen <=> 2-Hydroxy-4-(2-oxo-1,3-dihydro-2H-inden-1-ylidene)but-2-enoic acid
